# Mediator release inhibitor
KEGG drug group DG01805

Class:
* Anti-allergic agent

Members:
* Cromoglicic acid
* D07753  Cromoglicic acid (INN)
* D00526  Cromolyn sodium (USP); Sodium cromoglicate (JP18)  <JP/US>
* D02589  Cromoglicate lisetil (INN)
* D09790  Cromoglicate lisetil hydrochloride (JAN)
* Nedocromil
* D05129  Nedocromil (USAN/INN)
* D00527  Nedocromil sodium (USAN)  <US>
* D05130  Nedocromil calcium (USAN)
* D01828  Amlexanox (JAN/USAN/INN)
* Pemirolast
* D07476  Pemirolast (INN)
* D01088  Pemirolast potassium (JP18/USAN)  <JP>
* D02027  Tranilast (JP18/USAN/INN)  <JP>
* D03233  Acitazanolast hydrate (JAN)  <JP>
* D01669  Tazanolast (JAN/INN)
* D01890  Repirinast (JAN/USAN/INN)
